AJAP1 (Homo sapiens): relations recorded in Comparative Toxicogenomics Database
Gene-to-gene relations here were derived automatically, often by joining two papers through a shared chemical. They need not mean that one gene acts on the other.

AJAP1 has its expression controlled by NOG [PMID 27188386].
AJAP1 is affected by (+)-catechin [PMID 24763279]; 4-\{[(5,5,8,8-tetramethyl-5,6,7,8-tetrahydronaphthalen-2-yl)carbonyl]amino\}benzoic acid [PMID 16982809]; Resveratrol [PMID 23557933]; Rosiglitazone [PMID 16982809]; S-(1,2-dichlorovinyl)-L-cysteine [PMID 35811015]; all-trans-retinoic acid [PMID 23724009]; benzo[a]pyrene [PMID 27901495]; bisphenol A [PMID 31601247]; dorsomorphin [PMID 27188386]; entinostat [PMID 26272509, 27188386]; fulvestrant [PMID 31601247]; lipopolysaccharide [PMID 35811015]; mercury dibromide [PMID 26272509, 27188386]; methamphetamine [PMID 25290377]; methotrexate [PMID 24449571]; p-chloromercuribenzoic acid [PMID 26272509, 27188386]; panobinostat [PMID 26272509, 27188386]; permethrin [PMID 37047231]; phenylmercury acetate [PMID 26272509, 27188386]; sodium arsenite [PMID 28589171, 28595984, 37682722]; trichostatin A [PMID 24935251]; valproic acid [PMID 23179753, 24383497, 24935251, 25979313, 26272509, 27188386 and 2 more]; vorinostat [PMID 26272509, 27188386].